BMP10 (Homo sapiens): relations recorded in Comparative Toxicogenomics Database
This database curates links between chemicals and genes. Its gene-to-gene pairs are inferred by rule, often only because both genes are linked to the same chemical, so the cited papers may not show a direct effect.

BMP10 changes the state of STAT3.
BMP10 controls expression of CASP3 [PMID 31712309].
BMP10 is affected by CGP 52608 [PMID 28238834]; Resveratrol [PMID 23557933]; S-(1,2-dichlorovinyl)-L-cysteine [PMID 35811015]; benzo[a]pyrene [PMID 27901495]; butanal [PMID 30002397]; heptanal [PMID 30002397]; hexanal [PMID 30002397]; lipopolysaccharide [PMID 35811015]; nonanal [PMID 30002397]; octanal [PMID 30002397]; pentanal [PMID 30002397]; propanal [PMID 30002397].
BMP10 is in a complex with RORA.